Candidate Homo sapiens genes, from OCR of the figure and alias matching: ASAH2, SMPD1, DEGS1, SGMS1, CERK, CERS1, GALC, CERS2, UGCG, CERS3, ACER1, SPHK1, SGPP2, SPHK2
Candidate Mus musculus genes, from OCR of the figure and alias matching: Asah2, Smpd1, Degs1, Sgms1, Cerk, Cers1, Galc, Cers2, Ugcg, Cers3, Acer1, Sphk1, Sgpp2, Sphk2

Caption: Quantitative results of sphingolipids and enzymes by LC-MRM-MS. Illustration of differences in the expression of sphingolipids and proteins in the sphingolipid metabolism pathway using MRM-based quantification. The abbreviations of proteins are shown in boxes with different colors to represent fold change in DLD-1/5-FU compared to DLD-1. Upregulated sphingolipids are shown in red circles, while downregulation is shown in green circles.
Paper: Comparative lipidomics of 5-Fluorouracil–sensitive and –resistant colorectal cancer cells reveals altered sphingomyelin and ceramide controlled by acid sphingomyelinase (SMPD1). Jae Hun Jung, et al. Sci Rep. 2020;10:6124. PMC7145850, F3
Pathway figure: Quantitative results of sphingolipids and enzymes by LC-MRM-MS
